MNXR205150: reaction in the MetaNetX namespace

Reaction: 1,2-Diacylglycerol-Ld-Pc-Pool + H2O = Fatty-Acid-Ld-Pc-Pool + 1-Acylglycerol-Ld-Pc-Pool
Not balanced or not checked.

The same reaction in each source database:
- VMH HMR_0669: Water + 1,2-Diacylglycerol-Ld-Pc-Pool => Fatty-Acid-Ld-Pc-Pool + 1-Acylglycerol-Ld-Pc-Pool
